Organism: Lysinibacillus sphaericus (strain C3-41)

Sub-pathway: 5-aminolevulinate from L-glutamyl-tRNA(Glu)
Step 1 of 2: Glutamyl-tRNA reductase, gene hemA (Bsph_3972), UniProt B1HVD8, EC 1.2.1.70
  (S)-4-amino-5-oxopentanoate + tRNA(Glu) + NADP(+) = L-glutamyl-tRNA(Glu) + NADPH + H(+) [RHEA:12344]
  Evidence for the pathway: by sequence model
Step 2 of 2: Glutamate-1-semialdehyde 2,1-aminomutase 1, gene hemL1 (Bsph_0332), UniProt B1HUT1, EC 5.4.3.8
  (S)-4-amino-5-oxopentanoate = 5-aminolevulinate [RHEA:14265]
  Cofactors: pyridoxal 5'-phosphate
  Location: Cytoplasm
  Evidence for the pathway: by sequence model
Step 2 of 2: Glutamate-1-semialdehyde 2,1-aminomutase 2, gene hemL2 (Bsph_3967), UniProt B1HVD3, EC 5.4.3.8
  (S)-4-amino-5-oxopentanoate = 5-aminolevulinate [RHEA:14265]
  Cofactors: pyridoxal 5'-phosphate
  Location: Cytoplasm
  Evidence for the pathway: by sequence model

Sub-pathway: coproporphyrinogen-III from 5-aminolevulinate
Step 2 of 4: Porphobilinogen deaminase, gene hemC (Bsph_3970), UniProt B1HVD6, EC 2.5.1.61
  4 porphobilinogen + H2O = hydroxymethylbilane + 4 NH4(+) [RHEA:13185]
  Cofactors: dipyrromethane
  Function: Tetrapolymerization of the monopyrrole PBG into the hydroxymethylbilane pre-uroporphyrinogen in several discrete steps.
  Evidence for the pathway: by sequence model

Pathway: protoporphyrin-IX biosynthesis (porphyrin-containing compound metabolism) in Lysinibacillus sphaericus (strain C3-41).
